ecoli (UPDATE) (SBML model, repository matthiaskoenig/sbmlutils)

E.coli core DFBA model
Model version: 7
UPDATE submodel
Submodel for dynamically updating the metabolite count. This updates the ode model based on the FBA fluxes.
Description
This is a metabolism model of Escherichia coli str. K-12 substr. MG1655 in SBML format.
The content of this model has been carefully created in a manual research effort. This file has been exported from the software COBRApy and further processed with the JSBML-based ModelPolisher application.
Copyright © 2016 The Regents of the University of California.
Redistribution and use of any part of this model from BiGG Models knowledge-base, with or without modification, are permitted provided that the following conditions are met:
Redistributions of this SBML file must retain the above copyright notice, this list of conditions and the following disclaimer.
Redistributions in a different form must reproduce the above copyright notice, this list of conditions and the following disclaimer in the documentation and/or other materials provided with the distribution.
For specific licensing terms about this particular model and regulations of commercial use, see this model in BiGG Models knowledge-base.
References When using content from BiGG Models knowledge-base in your research works, please cite
King ZA, Lu JS, Dräger A, Miller PC, Federowicz S, Lerman JA, Ebrahim A, Palsson BO, and Lewis NE. (2015). BiGG Models: A platform for integrating, standardizing, and sharing genome-scale models. Nucl Acids Res. doi:10.1093/nar/gkv1049

Compartments: bioreactor (size 1)

Species
- Acetate: symbol ac_e; initial 1
- D-Fructose: symbol fru_e; initial 1
- Formate: symbol for_e; initial 1
- L-Malate: symbol mal__L_e; initial 1
- O2: symbol o2_e; initial 1
- Phosphate: symbol pi_e; initial 1
- H+: symbol h_e; initial 1
- Succinate: symbol succ_e; initial 1
- H2O: symbol h2o_e; initial 1
- biomass: symbol X; initial 1
- Acetaldehyde: symbol acald_e; initial 1
- D-Lactate: symbol lac__D_e; initial 1
- Fumarate: symbol fum_e; initial 1
- Ethanol: symbol etoh_e; initial 1
- Ammonium: symbol nh4_e; initial 1
- 2-Oxoglutarate: symbol akg_e; initial 1
- L-Glutamine: symbol gln__L_e; initial 1
- L-Glutamate: symbol glu__L_e; initial 1
- CO2: symbol co2_e; initial 1
- Pyruvate: symbol pyr_e; initial 1
- D-Glucose: symbol glc__D_e; initial 1

Reactions
1. update_ac_e: Acetate => (nothing)
   rate = -pEX_ac_e
2. update_fru_e: D-Fructose => (nothing)
   rate = -pEX_fru_e
3. update_for_e: Formate => (nothing)
   rate = -pEX_for_e
4. update_mal__L_e: L-Malate => (nothing)
   rate = -pEX_mal__L_e
5. update_o2_e: O2 => (nothing)
   rate = -pEX_o2_e
6. update_pi_e: Phosphate => (nothing)
   rate = -pEX_pi_e
7. update_h_e: H+ => (nothing)
   rate = -pEX_h_e
8. update_succ_e: Succinate => (nothing)
   rate = -pEX_succ_e
9. update_h2o_e: H2O => (nothing)
   rate = -pEX_h2o_e
10. update_X: biomass => (nothing)
   rate = -pEX_X
11. update_acald_e: Acetaldehyde => (nothing)
   rate = -pEX_acald_e
12. update_lac__D_e: D-Lactate => (nothing)
   rate = -pEX_lac__D_e
13. update_fum_e: Fumarate => (nothing)
   rate = -pEX_fum_e
14. update_etoh_e: Ethanol => (nothing)
   rate = -pEX_etoh_e
15. update_nh4_e: Ammonium => (nothing)
   rate = -pEX_nh4_e
16. update_akg_e: 2-Oxoglutarate => (nothing)
   rate = -pEX_akg_e
17. update_gln__L_e: L-Glutamine => (nothing)
   rate = -pEX_gln__L_e
18. update_glu__L_e: L-Glutamate => (nothing)
   rate = -pEX_glu__L_e
19. update_co2_e: CO2 => (nothing)
   rate = -pEX_co2_e
20. update_pyr_e: Pyruvate => (nothing)
   rate = -pEX_pyr_e
21. update_glc__D_e: D-Glucose => (nothing)
   rate = -pEX_glc__D_e

Parameters
pEX_ac_e = 1 10^-3 mole 3600*second^-1; pEX_fru_e = 1 10^-3 mole 3600*second^-1; pEX_for_e = 1 10^-3 mole 3600*second^-1; pEX_mal__L_e = 1 10^-3 mole 3600*second^-1; pEX_o2_e = 1 10^-3 mole 3600*second^-1; pEX_pi_e = 1 10^-3 mole 3600*second^-1; pEX_h_e = 1 10^-3 mole 3600*second^-1; pEX_succ_e = 1 10^-3 mole 3600*second^-1; pEX_h2o_e = 1 10^-3 mole 3600*second^-1; pEX_X = 1 10^-3 mole 3600*second^-1; pEX_acald_e = 1 10^-3 mole 3600*second^-1; pEX_lac__D_e = 1 10^-3 mole 3600*second^-1
pEX_fum_e = 1 10^-3 mole 3600*second^-1; pEX_etoh_e = 1 10^-3 mole 3600*second^-1; pEX_nh4_e = 1 10^-3 mole 3600*second^-1; pEX_akg_e = 1 10^-3 mole 3600*second^-1; pEX_gln__L_e = 1 10^-3 mole 3600*second^-1; pEX_glu__L_e = 1 10^-3 mole 3600*second^-1; pEX_co2_e = 1 10^-3 mole 3600*second^-1; pEX_pyr_e = 1 10^-3 mole 3600*second^-1; pEX_glc__D_e = 1 10^-3 mole 3600*second^-1